Reaction: NADH + H+ + Indigo <-> NAD+ + Leucoindigo (SABIO-RK)

Bacillus subtilis: Oxidoreductases (EC 1).
  H+ + NADH + Indigo => Leucoindigo + NAD+; rate law Michaelis-Menten; pH 9, 60 °C; Vmax/Km(NADH) 6.767 s^-1, concentration(NADH) 2.5e-06 to 4.5e-05 M, concentration(Chrysazin) 7.5e-07 to 2.25e-06 M, Km(NADH) 5e-06 ± 8e-07 M, concentration(unknown compound) 3.333e-06 katal l^-1, Vmax 3.383e-05 ± 1.333e-06 M s^-1
Bacillus subtilis: Oxidoreductases (EC 1). Source: Enzymatic reduction of complex redox dyes using NADH-dependent reductase from Bacillus subtilis coupled with cofactor regeneration (PMID 19662398).
  H+ + Indigo + NADH => Leucoindigo + NAD+; cofactor Chrysazin; rate law Michaelis-Menten; pH 7, 60 °C; Vmax 4.683e-05 ± 2.833e-06 M s^-1, concentration(Chrysazin) 7.5e-07 to 2.25e-06 M, Km(NADH) 1e-05 ± 1e-06 M, concentration(NADH) 2.5e-06 to 4.5e-05 M, Vmax/Km(NADH) 4.683 s^-1, concentration(unknown compound) 3.333e-06 katal l^-1
  Indigo + NADH + H+ => NAD+ + Leucoindigo; cofactor Chrysazin; rate law Michaelis-Menten; pH 7, 60 °C; Vmax/Km(Chrysazin) 0.2317 s^-1, concentration(unknown compound) 3.333e-06 katal l^-1, concentration(Chrysazin) 7.5e-07 to 2.25e-06 M, Vmax 4.633e-05 ± 3.333e-06 M s^-1, concentration(NADH) 2.5e-06 to 4.5e-05 M, Km(Chrysazin) 0.0002 ± 2e-05 M
  NADH + H+ + Indigo => Leucoindigo + NAD+; cofactor Chrysazin; rate law Michaelis-Menten; pH 9, 60 °C; Vmax 3.617e-05 ± 2e-06 M s^-1, Vmax/Km(Chrysazin) 0.4018 s^-1, concentration(NADH) 2.5e-06 to 4.5e-05 M, concentration(Chrysazin) 7.5e-07 to 2.25e-06 M, concentration(unknown compound) 3.333e-06 katal l^-1, Km(Chrysazin) 9e-05 ± 4e-06 M
  NADH + H+ + Indigo => Leucoindigo + NAD+; cofactor Chrysazin; rate law Michaelis-Menten; pH 11, 60 °C; concentration(NADH) 2.5e-06 to 4.5e-05 M, Vmax/Km(NADH) 4.25 s^-1, Km(NADH) 8e-06 ± 7.5e-07 M, Vmax 3.4e-05 ± 1.667e-06 M s^-1, concentration(unknown compound) 3.333e-06 katal l^-1, concentration(Chrysazin) 7.5e-07 to 2.25e-06 M
  Indigo + NADH + H+ => Leucoindigo + NAD+; cofactor Chrysazin; rate law Michaelis-Menten; pH 11, 60 °C; concentration(NADH) 2.5e-06 to 4.5e-05 M, Vmax 3.267e-05 ± 1.333e-06 M s^-1, Km(Chrysazin) 8e-05 ± 2e-06 M, Vmax/Km(Chrysazin) 0.4083 s^-1, concentration(unknown compound) 3.333e-06 katal l^-1, concentration(Chrysazin) 7.5e-07 to 2.25e-06 M